Reaction: N-(octadecanoyl)-sphing-4-enine + UDP-alpha-D-glucose = N-(octadecanoyl)-1- -glucosyl-sphing-4-enine + UDP
Not balanced or not checked.
Compounds:
- N-(octadecanoyl)-sphing-4-enine (MNXM1092733; biggM:crm_pf_18_1_18_0)
- UDP-alpha-D-glucose (MNXM1364019; chebi:58885), C15H22N2O17P2, charge -2, SMILES O=C1C=CN([C@@H]2O[C@H](COP(=O)([O-])OP(=O)([O-])O[C@H]3O[C@H](CO)[C@@H](O)[C@H](O)[C@H]3O)[C@@H](O)[C@H]2O)C(=O)N1
- N-(octadecanoyl)-1- -glucosyl-sphing-4-enine (MNXM1093054; biggM:gluside_18_1_18_0)
- UDP (MNXM1102128; chebi:58223), C9H11N2O12P2, charge -3, SMILES O=C1C=CN([C@@H]2O[C@H](COP(=O)([O-])OP(=O)([O-])[O-])[C@@H](O)[C@H]2O)C(=O)N1

The same reaction in each source database:
- BiGG: H+ + UDP C9H11N2O12P2 + N-(octadecanoyl)-1- -glucosyl-sphing-4-enine = UDPglucose + N-(octadecanoyl)-sphing-4-enine

Names: UGCG 18 1 18 0 9z

Source identifiers: BiGG UGCG_18_1_18_0_9z
MetaNetX MNXR163209
